(1H-indol-3-yl)acetate carboxy-lyase (skatole-forming)
KEGG reaction R12303

## Equation
Indole-3-acetate <=> Skatole + CO2

## Compounds
  CO2 (C00011, CO2)
  Indole-3-acetate (C00954, C10H9NO2)
  Skatole (C08313, C9H9N)

## Substrate-product pairs
  Indole-3-acetate / Skatole (RC01846)

## Pathways
  Tryptophan metabolism (map00380)

## Enzymes
  indoleacetate decarboxylase (EC 4.1.1.115)

## Orthologs
  indoleacetate decarboxylase (iad, K23384)
